TRIM26: innate immunity interactions
Curated in InnateDB. Organism: Homo sapiens.

- AES interacts with TRIM26 (physical association). two hybrid, PMID 25416956
- CIITA interacts with TRIM26 (physical association; TRIM26 dna). chromatin immunoprecipitation assays, lymphocyte, Burkitt lymphoma cell line, PMID 18437201
- RNF2 interacts with TRIM26 (physical association). anti bait coimmunoprecipitation, epithelial cell, prostate gland, PMID 24457600; affinity chromatography technology, PMID 24457600
- ZBTB38 interacts with TRIM26 (physical association). anti bait coimmunoprecipitation, epithelial cell, embryonic kidney cell line, PMID 26186194
- ZNF707 interacts with TRIM26 (physical association). anti tag coimmunoprecipitation, epithelial cell, embryonic kidney cell line, PMID 26186194